Reaction: H2O + 2-Aminobenzoyl-KERSSKQ-N-(2,4-dinitrophenyl)ethylenediamine <-> SSKQ-N-(2,4-dinitrophenyl)ethylenediamine + 2-Aminobenzoyl-KER (SABIO-RK)

Homo sapiens: Serine endopeptidases (EC 3.4.21), KLK6 (Q92876). Source: Substrate specificity of human kallikrein 6: salt and glycosaminoglycan activation effects (PMID 16321973).
  2-Aminobenzoyl-KERSSKQ-N-(2,4-dinitrophenyl)ethylenediamine + H2O => SSKQ-N-(2,4-dinitrophenyl)ethylenediamine + 2-Aminobenzoyl-KER; recombinant; pH 7.5, 37 °C; concentration(unknown compound) 7.5e-09 to 1.5e-08 M, kcat/Km(2-Aminobenzoyl-KERSSKQ-N-(2,4-dinitrophenyl)ethylenediamine) 1.066e+06 M^-1 s^-1, Km(2-Aminobenzoyl-KERSSKQ-N-(2,4-dinitrophenyl)ethylenediamine) 6.1e-06 M, concentration(2-Aminobenzoyl-KERSSKQ-N-(2,4-dinitrophenyl)ethylenediamine) 1e-07 to 1e-05 M, kcat 6.5 s^-1
  2-Aminobenzoyl-KERSSKQ-N-(2,4-dinitrophenyl)ethylenediamine + H2O => SSKQ-N-(2,4-dinitrophenyl)ethylenediamine + 2-Aminobenzoyl-KER; recombinant; pH 9, 37 °C; concentration(unknown compound) 7.5e-09 to 1.5e-08 M, kcat 0.3 s^-1, concentration(2-Aminobenzoyl-KERSSKQ-N-(2,4-dinitrophenyl)ethylenediamine) 1e-07 to 1e-05 M, kcat/Km(2-Aminobenzoyl-KERSSKQ-N-(2,4-dinitrophenyl)ethylenediamine) 8.3e+04 M^-1 s^-1, Km(2-Aminobenzoyl-KERSSKQ-N-(2,4-dinitrophenyl)ethylenediamine) 3.6e-06 M